Ketanserin
Mus musculus, Comparative Toxicogenomics Database, MeSH D007650

Ketanserin binds to protein:
- Htr2a (PMID 20600638)
- Slc6a4 (PMID 21871486)

Ketanserin results in increased activity of protein:
- Ddc (PMID 16415089)

Interactions in context:
- Ketanserin inhibits the reaction [Serotonin results in increased activity of AKT1 protein] (PMID 22975078)
- [Ketanserin inhibits the reaction [Serotonin results in increased activity of AKT1 protein]] promotes the reaction [Serotonin inhibits the reaction [IRS1 protein binds to YWHAB protein]] (PMID 22975078)
- [[Ketanserin inhibits the reaction [Serotonin results in increased activity of AKT1 protein]] promotes the reaction [Serotonin inhibits the reaction [IRS1 protein binds to YWHAB protein]]] which results in increased ubiquitination of and results in increased degradation of IRS1 protein (PMID 22975078)
- 4-iodo-2,5-dimethoxyphenylisopropylamine inhibits the reaction [Ketanserin binds to HTR2A protein] (PMID 29748632)
- cyclohexyl carbamic acid 3'-carbamoylbiphenyl-3-yl ester inhibits the reaction [Ketanserin binds to HTR2A protein] (PMID 20600638)
- HU 211 inhibits the reaction [Ketanserin binds to HTR2A protein] (PMID 20600638)
- Ketanserin binds to and results in decreased activity of HTR2A protein (PMID 10978843, 29748632)
- Ketanserin inhibits the reaction [Serotonin results in increased phosphorylation of PPP1R1B protein] (PMID 11880652)
- methamidophos inhibits the reaction [Ketanserin binds to SLC6A4 protein] (PMID 21871486)
